Text mining of the figure suggests these Homo sapiens genes: AIMP2, ZHX2, ARAF, BRAF, RAF1, MAP2K7, MAP2K1, MAP2K2, EPHB2, MAPK1, MAPK3, CRK, MAPK14, GRAP2, AHSA1, POLDIP2, MAPK11, MAPK12, MAPK13, AKT1, AKT2, AKT3, PRRT2, PRKCA, PRKCB, PRKCD, PRKCE, PRKCG, PRKCH, PRKCI, PRKCQ, PRKCZ, PRKD3, PRKAR1A, PRKAR1B, PRKAR2A, PRKAR2B, PRKACA, PRKACB, PRKACG, MAPK8, MAPK9, MAPK10

Caption: Raf signalling pathway. The graph shows the currently accepted signalling network, taken from []. Nodes represent proteins, edges represent interactions, and arrows indicate the direction of signal transduction.
Paper: Comparing the reconstruction of regulatory pathways with distinct Bayesian networks inference methods. Adriano V Werhli. BMC Genomics. 2012;13(Suppl 5):S2-S2. PMC3477004, F4
Pathway figure: Raf signalling pathway
